A compound

Properties:
Formula: C9H11NO3
Exact mass: 181.0739
Mol weight: 181.19

Reactions:
this compound <=> Glycine + Benzaldehyde (R01766, EC 4.1.2.26)

The compound described above: L-threo-3-Phenylserine
KEGG compound C03290

Cross-references:
CAS: 6254-48-4
PubChem: 6147
ChEBI: 16795
PDB-CCD: H14[PDBj]
NIKKAJI: J36.240I
